Data on one enzyme class from the literature (BRENDA) (part 1 of 4)
Reaction: phosphatidylcholine + retinol-[cellular-retinol-binding-protein] = 2-acylglycerophosphocholine + retinyl-ester-[cellular-retinol-binding-protein]

Reaction and mechanism:
- phosphatidylcholine + retinol-[cellular-retinol-binding-protein] = 2-acylglycerophosphocholine + retinyl-ester-[cellular-retinol-binding-protein] (C161 and H60 form a catalytic dyad essential for activity, Q177 and D67 may play a non-essential role in catalysis, identification of the active site, reaction mechanism); Homo sapiens [Jahng 2003]
- phosphatidylcholine + retinol-[cellular-retinol-binding-protein] = 2-acylglycerophosphocholine + retinyl-ester-[cellular-retinol-binding-protein] (enzyme mechanism and role in the visual cycle); Bos taurus [Kaschula 2005]
- phosphatidylcholine + retinol-[cellular-retinol-binding-protein] = 2-acylglycerophosphocholine + retinyl-ester-[cellular-retinol-binding-protein] (mechanism, Cys161 and Tyr154 are essential for activity); Homo sapiens [Xue 2004]

Natural substrates and products:
- ARAT, EC 2.3.1.76, may complement LRAT to provide additional retinyl-ester synthase activity under conditions of high all-trans-retinol; Bos taurus [Kaschula 2005]
- LRAT is not required for retinoid isomerase activity beyond synthesis of retinyl-ester substrate, association of Rpe65 protein, a membrane-associated protein in the retinal pigment epithelium, with membranes is neither dependent upon LRAT nor the result of S-palmitoylation on Cys231, Cys329, and Cys330 by the enzyme, overview; Mus musculus, Bos taurus, Mus musculus 129S2/Sv [Jin 2007]
- LRAT is required for retinoid storage and lipid droplet formation in hepatic stellate cells, LRAT is not the sole enzyme that catalyzes retinyl ester formation in vivo, role of LRAT in retinoid absorption and storage in different tissues, overview; Mus musculus [O'Byrne 2005]
- LRAT plays a role in maintaining a stable serum retinol concentration when dietary retinol concentration fluctuates; Mus musculus [Liu 2008]
- LRAT plays an essential role in the regeneration of visual chromophore as well as in the metabolism of vitamin A, and is responsible for amidation of retinylamine, a potent and selective inhibitor of the retinoid cycle and 11-cis-retinal biosynthesis; Bos taurus [Golczak 2005]
- LRAT plays an essential role in the regeneration of visual chromophore as well as in the metabolism of vitaminA, and is responsible for amidation of retinylamine, a potent and selective inhibitor of the retinoid cycle and 11-cis-retinal biosynthesis; Mus musculus [Golczak 2005]
- low prevalence of lecithin retinol acyltransferase mutations in patients with Leber congenital amaurosis and autosomal recessive retinitis pigmentosa; Homo sapiens [Sweeney 2007]
- retinoids play an essential role in development and throughout life, levels in rat tissue after treatment with 2,3,7,8-tetrachlorodibenzo-4-dioxin, overview; Rattus norvegicus [Hoegberg 2003]
- retinoids, vitamin A, i.e.retinol, and related metabolites, have been shown to be important in regulating cell growth and differentiation, retinoid signaling, overview, expression of LRAT, which converts retinol to retinyl esters, is reduced in several human carcinomas as compared with adjacent normal tissue from the same organs, LRAT protein progressively decreases with a reduction in the degree of tumor differentiation in invasive breast carcinomas, overview; Homo sapiens [Sheren-Manoff 2006]
- lecithin + 11-cis-retinol-[cellular retinol-binding protein] <=> 2-acylglycerophosphocholine + 11-cis-retinyl ester-[cellular retinol-binding protein]; Bos taurus [Kaschula 2005]
- lecithin + all-trans-retinol-[cellular retinol-binding protein] <=> 2-acylglycerophosphocholine + all-trans-retinyl ester-[cellular retinol-binding protein]; Bos taurus [Kaschula 2005]
- lecithin + retinol-[cellular retinol-binding protein III] -> 2-acylglycerophosphocholine + retinyl ester-[cellular retinol-binding protein III] (fatty acid retinyl esters are the storage form of vitamin A, all-trans-retinol, and serve as metabolic intermediates in the formation of the visual chromophore 11-cis-retinal, LRAT catalyzes the synthesis of retinyl esters, thereby drawing retinol from the circulation to storage depots); Mus musculus [Moise 2007]
- lecithin + retinol-[cellular retinol-binding protein III] -> 2-acylglycerophosphocholine + retinyl ester-[cellular retinol-binding protein III] (the enzyme is responsible for catalyzing retinyl ester formation from retinol); Mus musculus, Mus musculus C57/BL6J [Piantedosi 2005]
- lecithin + retinol-[cellular retinol-binding protein] -> 2-acylglycerophosphocholine + retinyl ester-[cellular retinol-binding protein]; Mus musculus, Bos taurus, Mus musculus 129S2/Sv, Homo sapiens [Jin 2007, Sweeney 2007]
- palmitoyl-CoA + 11-cis-retinol-[cellular retinol-binding protein] -> CoA + 11-cis-retinyl palmitate-[cellular retinol-binding protein] (esterification of 11-cis-retinol is four times greater than esterification of all-trans-retinol in Muller cells); Gallus gallus [Muniz 2006]
- palmitoyl-CoA + all-trans-retinol-[cellular retinol-binding protein] -> CoA + all-trans-retinyl palmitate-[cellular retinol-binding protein] (esterification of 11-cis-retinol is four times greater than esterification of all-trans-retinol in Muller cells); Gallus gallus [Muniz 2006]
- phosphatidylcholine + 11-cis-retinol -> 2-acylglycerophosphocholine + 11-cis-retinyl acyl ester (essential for generation of the precursor for 11-cis-retinal, the visual chromophore in the eye); Homo sapiens [Jahng 2003]
- phosphatidylcholine + 11-cis-retinol-[cellular-retinol-binding-protein] <=> 2-acylglycerophosphocholine + 11-cis-retinyl-ester-[cellular-retinol-binding-protein] (trans-esterification reaction is reversible, however in the presence of the isomerase, all-trans-retinyl esters are converted to 11-cis-retinol which is enzymatically oxidized to 11-cis-retinal, the chromophore of vision. Both all-trans-retinol and 11-cis-retinol are substrates for LRAT esterification, although all-transretinol is the preferred substrate.); Homo sapiens [Ruiz 2010]
- phosphatidylcholine + 11-cis-retinoll-[cellular-retinol-binding-protein] <=> 2-acylglycerophosphocholine + 11-cis-retinyl-ester-[cellular-retinol-binding-protein] (trans-esterification reaction is reversible, however in the presence of the isomerase, all-trans-retinyl esters are converted to 11-cis-retinol which is enzymatically oxidized to 11-cis-retinal, the chromophore of vision. Both all-trans-retinol and 11-cis-retinol are substrates for LRAT esterification, although all-transretinol is the preferred substrate.); Mus musculus [Ruiz 2010]
- phosphatidylcholine + all-trans-retinol -> 2-acylglycerophosphocholine + all-trans-retinyl ester (LRAT catalyzes the transfer of an acyl group from the sn-1 position of phosphatidylcholine to all-trans-retinol, vitamin A); Bos taurus [Golczak 2005]
- phosphatidylcholine + all-trans-retinol -> 2-acylglycerophosphocholine + retinyl ester (LRAT catalyzes the transfer of an acyl group from the sn-1 position of phosphatidylcholine to all-trans-retinol, vitamin A); Mus musculus [Golczak 2005]
- phosphatidylcholine + all-trans-retinol -> all-trans-retinyl acyl esters + 2-acylglycerophosphocholine; Bos taurus, Homo sapiens, Mus musculus, Rattus norvegicus [Ruiz 1999, Zolfaghari 2000, Jahng 2002, Rando 2002]
- phosphatidylcholine + all-trans-retinol -> all-trans-retinyl acyl esters + 2-acylglycerophosphocholine (enzyme essential for the biosynthesis of 11-cis-retinal and for dietary mobilization of vitamin A); Bos taurus [Shi 1993]
- phosphatidylcholine + all-trans-retinol -> all-trans-retinyl acyl esters + 2-acylglycerophosphocholine (important role in absorption and storage of vitamin A); Rattus norvegicus [Herr 1992, Rando 2002]
- phosphatidylcholine + all-trans-retinol <=> 2-acylglycerophosphocholine + all-trans-retinyl acyl ester (enzyme is involved in vitamin A storage and mobilization); Homo sapiens [Jahng 2003]
- phosphatidylcholine + all-trans-retinol-[cellular-retinol-binding-protein] -> 2-acylglycerophosphocholine + all-trans-retinyl-ester-[cellular-retinol-binding-protein]; Homo sapiens [Xue 2004, Zolfaghari 2004]
- phosphatidylcholine + all-trans-retinol-[cellular-retinol-binding-protein] -> 2-acylglycerophosphocholine + all-trans-retinyl-ester-[cellular-retinol-binding-protein] (enzyme is involved in the visual cycle in the eye); Homo sapiens [Trevino 2005]
- phosphatidylcholine + all-trans-retinol-[cellular-retinol-binding-protein] -> 2-acylglycerophosphocholine + all-trans-retinyl-ester-[cellular-retinol-binding-protein] (lecithin-retinol acyltransferase is essential for accumulation of all-trans-retinyl esters and the retinoid cycle in the eye and in the liver); Mus musculus [Batten 2004]
- phosphatidylcholine + all-trans-retinol-[cellular-retinol-binding-protein] <=> 2-acylglycerophosphocholine + all-trans-retinyl-ester-[cellular-retinol-binding-protein] (enzyme and cellular retinol binding protein I, CRBP I are involved in retinoid storage regulation, retinoid biosynthetic pathway, overview; product: the retinyl ester is the storage form of retinoids, retinol is the precursor for retinal, which has a function as visual chromophore, and subsequently of retinoic acid, which is a signaling hormone); Rattus norvegicus [Hoegberg 2003]
- phosphatidylcholine + all-trans-retinol-[cellular-retinol-binding-protein] <=> 2-acylglycerophosphocholine + all-trans-retinyl-ester-[cellular-retinol-binding-protein] (trans-esterification reaction is reversible, however in the presence of the isomerase, all-trans-retinyl esters are converted to 11-cis-retinol which is enzymatically oxidized to 11-cis-retinal, the chromophore of vision. Both all-trans-retinol and 11-cis-retinol are substrates for LRAT esterification, although all-transretinol is the preferred substrate.); Mus musculus, Homo sapiens [Ruiz 2010]
- phosphatidylcholine + all-trans-retinylamine -> 2-acylglycerophosphocholine + all-trans-retinyl acylamide; Bos taurus [Golczak 2005]
- phosphatidylcholine + retinol-[cellular-retinol-binding-protein] -> 2-acylglycerophosphocholine + retinyl-ester-[cellular-retinol-binding-protein]; Homo sapiens, Mus musculus, Mus musculus C57/BL6J / 129 Sv [Amann 2012, Jiang 2012, Bussieres 2011, Amengual 2012, Bussieres 2012]
- phosphatidylcholine + retinol-[cellular-retinol-binding-protein] -> 2-acylglycerophosphocholine + retinyl-ester-[cellular-retinol-binding-protein] (renal cell carcinomata contain greatly reduced levels of retinol and retinyl esters relative to healthy kidney tissue); Homo sapiens [Zhan 2003]
- phosphatidylcholine + retinylamine -> 2-acylglycerophosphocholine + fatty acid N-retinylamide; Mus musculus [Golczak 2005]

Substrates and products:
- all-trans-retinol is a far better substrate than 11-cis-retinol; Bos taurus [Rando 2002]
- in presence of palmitoyl-CoA and CRALBP, Muller cell membranes synthesize 11-cis-retinyl ester from 11-cis-retinol at a rate which is 20fold higher than that of all-trans-retinyl ester, in absence of CRALBP, 11-cis-retinyl ester synthesis is greatly reduced by 7fold, in absence of palmitoyl-CoA, retinyl ester synthesis is not observed; Gallus gallus [Muniz 2006]
- little or no ability to transfer acyl groups from lysophosphatidylcholine, phosphatidylethanolamine or phosphatidic acid to retinol-(cellular-retinol-binding protein); Rattus norvegicus, Homo sapiens [Saari 1990, MacDonald 1988a, Herr 1992, MacDonald 1988b]
- no activity with Rpe65 protein; Mus musculus, Bos taurus, Mus musculus 129S2/Sv [Jin 2007]
- only fatty acyl group at the sn-1 is transferred; Rattus norvegicus, Homo sapiens [Herr 1992, MacDonald 1988b, Ruiz 1999, Rando 2002]
- phosphatidylcholine selective; Rattus norvegicus, Homo sapiens [Herr 1992, MacDonald 1988b]
- the enzyme performs formation of all-trans retinyl heptanoate from all-trans-retinol and 1,2-diheptanoyl-sn-glycero-3-phosphocholine, DHPC; Homo sapiens [Bussieres 2011]
- the fatty acid in the 2-position is important in substrate recognition; Rattus norvegicus, Bos taurus, Homo sapiens [Saari 1990, Saari 1989, Rando 2002]
- 1-lauroyl-2-myristoylphosphatidylcholine + retinol-(cellular-retinol-binding-protein)type II -> retinyl laurate-(cellular-retinol-binding-protein)type II + 2-myristoylphosphatidylcholine; Rattus norvegicus [MacDonald 1988a]
- 1-myristoyl-2-lauroylphosphatidylcholine + retinol-(cellular-retinol-binding-protein)type II -> retinyl myristate-(cellular-retinol-binding-protein)type II + 2-lauroylphosphatidylcholine; Rattus norvegicus [MacDonald 1988a]
- 1-palmitoyl-2-acetyl-sn-glycerol-3-phosphorylcholine + retinol -> retinyl palmitate + 2-acetyl-sn-glycerol-3-phosphorylcholine; Bos taurus [Saari 1989]
- 1-palmitoyl-2-decanoylphosphatidylcholine + retinol-(cellular-retinol-binding-protein)type II -> retinyl palmitate-(cellular-retinol-binding-protein)type II + 2-decanoylphosphatidylcholine; Rattus norvegicus [MacDonald 1988a]
- 1-palmitoyl-2-linoleoyl-sn-glycerol-3-phosphorylcholine + retinol -> retinyl palmitate + 2-linoleoyl-sn-glycerol-3-phosphorylcholine (most effective substrate in stimulating palmitate transfer above control levels); Bos taurus [Saari 1989]
- 1-palmitoyl-2-oleoyl-sn-glycerol-3-phosphorylcholine + retinol -> retinyl palmitate + 2-oleoyl-sn-glycerol-3-phosphorylcholine; Bos taurus [Saari 1989]
- 1-palmitoyl-2-stearoyl-sn-glycerol-3-phosphorylcholine + retinol -> retinyl palmitate + 2-stearoyl-sn-glycerol-3-phosphorylcholine; Bos taurus [Saari 1989]
- 1-palmitoyl-sn-glycerol-3-phosphorylcholine + retinol -> retinyl palmitate + glycerol-3-phosphorylcholine; Bos taurus [Saari 1989]
- didecanoylphosphatidylcholine + all-trans-retinol -> all-trans-retinyl decanoate + 2-decanoylglycerophosphocholine (product: activity is about 10% of that with diheptanoylphosphatidylcholine); Homo sapiens [Horchani 2014]
- diheptanoylphosphatidylcholine + all-trans-retinol -> all-trans-retinyl heptanoate + 2-heptanoylglycerophosphocholine; Homo sapiens [Horchani 2014]
- dilauroylphosphatidylcholine + all-trans-retinol -> all-trans-retinyl laurate + 2-lauroylglycerophosphocholine; Homo sapiens [Horchani 2014]
- dilauroylphosphatidylcholine + all-trans-retinol -> all-trans-retinyl laurate + 2-lauroylglycerophosphocholine (product: activity is about 4% of that with diheptanoylphosphatidylcholine); Homo sapiens [Horchani 2014]
- dilauroylphosphatidylcholine + retinol-(cellular retinol binding protein)type II -> retinyl laurate-(cellular retinol binding protein)type II + 2-lauroyl-phosphatidylcholine; Rattus norvegicus [MacDonald 1988a]
- dimyristoylphosphatidic acid + retinol-(cellular retinol binding protein) type II -> retinyl myristate + myristoylphosphatidic acid (little if any retinyl myristate obtained); Rattus norvegicus [MacDonald 1988a]
- dimyristoylphosphatidylcholine + all-trans-retinol -> all-trans-retinyl myristate + 2-myristoylglycerophosphocholine (activity is about 3% of that with diheptanoylphosphatidylcholine); Homo sapiens [Horchani 2014]
- dimyristoylphosphatidylcholine + retinol(cellular retinol binding protein)type II -> retinyl myristate-(cellular retinol binding protein)type II + 2-myristoyl-phosphatidylcholine; Rattus norvegicus [MacDonald 1988a]
- dimyristoylphosphatidylethanolamine + retinol-(cellular retinol binding protein) type II -> retinyl myristate-(cellular retinol binding protein)type II + myristoyl-phosphatidylethanolamine (little if any retinyl myristate obtained); Rattus norvegicus [MacDonald 1988a]
- dioctanoylphosphatidylcholine + all-trans-retinol -> all-trans-retinyl octanoate + 2-octanoylglycerophosphocholine (activity is less than 15% of that with diheptanoylphosphatidylcholine); Homo sapiens [Horchani 2014]
- dioleoylphosphatidylcholine + all-trans-retinol -> all-trans-retinyl oleate + 2-oleoylglycerophosphocholine; Homo sapiens [Horchani 2014]
- dipalmitoylphosphatidylcholine + all-trans-retinol -> all-trans-retinyl palmitate + 2-palmitoylglycerophosphocholine; Rattus norvegicus, Bos taurus, Homo sapiens [MacDonald 1988a, Mondal 2001, Rando 2002]
- dipalmitoylphosphatidylcholine + all-trans-retinol -> all-trans-retinyl palmitate + 2-palmitoylglycerophosphocholine (activity is about 2% of that with diheptanoylphosphatidylcholine); Homo sapiens [Horchani 2014]
- dipalmitoylphosphatidylcholine + all-trans-retinol -> all-trans-retinyl palmitate + 2-palmitoylglycerophosphocholine (mechanistic hypothesis); Homo sapiens [Mondal 2000, Mondal 2001]
- dipalmitoylphosphatidylcholine + all-trans-retinol <=> all-trans-retinyl palmitate + 2-palmitoylglycerophosphocholine; Bos taurus [Shi 1993, Ruiz 1999]
- dipalmitoylphosphatidylcholine + all-trans-retinol <=> all-trans-retinyl palmitate + 2-palmitoylglycerophosphocholine (mechanistic hypothesis); Homo sapiens [Ruiz 1999]
- lecithin + retinol-[cellular retinol-binding protein III] -> 2-acylglycerophosphocholine + retinyl ester-[cellular retinol-binding protein III]; Mus musculus [Moise 2007]
- lecithin + retinol-[cellular retinol-binding protein III] -> 2-acylglycerophosphocholine + retinyl ester-[cellular retinol-binding protein III] (retinol bound to cellular retinol-binding protein III, CRBP-III, is an excellent substrate for lecithin-retinol acyltransferase); Mus musculus, Mus musculus C57/BL6J [Piantedosi 2005]
- palmitoyl-CoA + 11-cis-retinol-[cellular retinol-binding protein] -> CoA + 11-cis-retinyl palmitate-[cellular retinol-binding protein]; Gallus gallus [Muniz 2006]
- palmitoyl-CoA + all-trans-retinol-[cellular retinol-binding protein] -> CoA + all-trans-retinyl palmitate-[cellular retinol-binding protein]; Gallus gallus [Muniz 2006]
- phosphatidylcholine + 11-cis-retinol -> 2-acylglycerophosphocholine + 11-cis-retinyl acyl ester; Homo sapiens [Jahng 2003]
- phosphatidylcholine + 11-cis-retinol -> 2-acylglycerophosphocholine + 11-cis-retinyl acyl ester (low activity); Homo sapiens [Bok 2003]
- phosphatidylcholine + 11-cis-retinol <=> 11-cis-retinyl acyl ester + 2-acylglycerophosphocholine; Bos taurus [Saari 1993]
- phosphatidylcholine + 11-cis-retinol-[cellular-retinol-binding-protein] <=> 2-acylglycerophosphocholine + 11-cis-retinyl-ester-[cellular-retinol-binding-protein] (both all-trans-retinol and 11-cis-retinol are substrates for LRAT esterification, although all-transretinol is the preferred substrate.); Mus musculus, Homo sapiens [Ruiz 2010]
- phosphatidylcholine + all-trans-retinol -> 2-acylglycerophosphocholine + all-trans-retinyl acylester; Homo sapiens [Bok 2003, Trevino 2005]
- phosphatidylcholine + all-trans-retinol -> 2-acylglycerophosphocholine + all-trans-retinyl acylester (transfer of acyl moiety from sn-1 position of lecithin, i.e. phosphatidylcholine, to vitamin A, i.e. all-trans-retinol); Homo sapiens [Xue 2004]
- phosphatidylcholine + all-trans-retinol -> 2-acylglycerophosphocholine + all-trans-retinyl ester (LRAT catalyzes the transfer of an acyl group, chain length C14-C18, from the sn-1 position of phosphatidylcholine to all-trans-retinol, vitamin A; product: product identification); Bos taurus [Golczak 2005]
- phosphatidylcholine + all-trans-retinol -> 2-acylglycerophosphocholine + retinyl ester (LRAT catalyzes the transfer of an acyl group, chain length C14-C18, from the sn-1 position of phosphatidylcholine to all-trans-retinol, vitamin A; product: product identification); Mus musculus [Golczak 2005]
- phosphatidylcholine + all-trans-retinol -> all-trans-retinyl acyl esters + 2-acylglycerophosphocholine; Rattus norvegicus [Herr 1992]
- phosphatidylcholine + all-trans-retinol <=> 2-acylglycerophosphocholine + all-trans-retinyl acyl ester (all-trans-retinol is vitamin A, phosphatidylcholine is lecithin); Homo sapiens [Jahng 2003]
- phosphatidylcholine + all-trans-retinol <=> all-trans-retinyl acyl esters + 2-acylglycerophosphocholine; Bos taurus, Homo sapiens [Saari 1993, Ruiz 2000, Guo 2002]
- phosphatidylcholine + all-trans-retinol-(bovine serum albumin) -> all-trans-retinyl acyl ester-(bovine serum albumin) + 2-acylglycerophosphocholine; Homo sapiens [Ruiz 1999]
- phosphatidylcholine + all-trans-retinol-[cellular-retinol-binding-protein] -> 2-acylglycerophosphocholine + all-trans-retinyl-ester-[cellular-retinol-binding-protein]; Homo sapiens, Mus musculus [Trevino 2005, Batten 2004]
- phosphatidylcholine + all-trans-retinol-[cellular-retinol-binding-protein] -> 2-acylglycerophosphocholine + all-trans-retinyl-ester-[cellular-retinol-binding-protein] (transfer of acyl moiety from sn-1 position of lecithin, i.e. phosphatidylcholine, to vitamin A, i.e. all-trans-retinol); Homo sapiens [Xue 2004]
- phosphatidylcholine + all-trans-retinol-[cellular-retinol-binding-protein] <=> 2-acylglycerophosphocholine + all-trans-retinyl-ester-[cellular-retinol-binding-protein]; Rattus norvegicus [Hoegberg 2003]
- phosphatidylcholine + all-trans-retinol-[cellular-retinol-binding-protein] <=> 2-acylglycerophosphocholine + all-trans-retinyl-ester-[cellular-retinol-binding-protein] (both all-trans-retinol and 11-cis-retinol are substrates for LRAT esterification, although all-transretinol is the preferred substrate.); Mus musculus, Homo sapiens [Ruiz 2010]
- phosphatidylcholine + all-trans-retinylamine -> 2-acylglycerophosphocholine + fatty acid-N-all-trans-retinyl amide (product: product identification); Bos taurus [Golczak 2005]
- phosphatidylcholine + retinol-(cellular-retinol-binding protein) type II -> 2-acylglycerophosphocholine + retinyl ester-(cellular-retinol-binding-protein) type II; Rattus norvegicus [Herr 1992]
- phosphatidylcholine + retinol-(cellular-retinol-binding protein) type II -> 2-acylglycerophosphocholine + retinyl ester-(cellular-retinol-binding-protein) type II (reaction with free fatty acid, fatty acyl-CoA, phosphatidic acid or ethanolamine as acyl donors); Rattus norvegicus [MacDonald 1988a]

Enzyme: EC 2.3.1.135: phosphatidylcholine-retinol O-acyltransferase.
Class: Transferases > Acyltransferases > Transferring groups other than aminoacyl groups
Synonyms: 11-cis-acyl-CoA:retinol O-acyltransferase, acyltransferase, lecithin-retinol, lecithin retinol acyl transferase, lecithin retinol acyltransferase, lecithin-retinol acyltransferase, lecithin/retinol acyltransferase, lecithin: retinol acyltransferase, lecithin:retinol acyl transferase, lecithin:retinol acyltransferase, LRAT, More, retinyl ester synthase, retinyl-ester synthase
KEGG pathways: Retinol metabolism
MetaCyc pathways: retinol biosynthesis; the visual cycle I (vertebrates)
Protein:
- Bos taurus, Rattus norvegicus, Homo sapiens, Gallus gallus, Mus musculus, Mus musculus 129S2/Sv, Escherichia coli BL21 [Saari 1990, Saari 1989, MacDonald 1988a, Shi 1993, Herr 1992, MacDonald 1988b, Saari 1993, Ruiz 1999, Mondal 2000, Ruiz 2000, Mondal 2001, Guo 2002, Jahng 2002, Rando 2002, Bok 2003, Zhan 2003, Trevino 2005, Kaschula 2005, Muniz 2006, Sheren-Manoff 2006, O'Byrne 2005, Golczak 2005, Moise 2007, Jin 2007, Sweeney 2007]
- further papers [Bussieres 2008, Cai 2009, Kim 2008, Nagatsuma 2009, Tang 2009, Amann 2012, Jiang 2012, Ruiz 2010, Bussieres 2011, Bussieres 2012, Kida 2011, Hassel 2013, Prukova 2015]
- C57BL/6J mice; Mus musculus, Mus musculus C57/BL6J [Piantedosi 2005]
- gene Lrat; Mus musculus, Homo sapiens, Mus musculus C57/BL6J / 129 Sv [Batten 2004, Ruiz 2010, Amengual 2012]
- male sprague-dawley rats; Rattus norvegicus [Hoegberg 2003]
- not found in glial cells; no activity in Gallus gallus [Trevino 2005]
- vitamin A deficient and sufficient diet fed; Rattus norvegicus [Matsuura 1997]
- vitamin A depleted diet fed; vitamin A deficient and sufficient diet fed; Rattus norvegicus [Matsuura 1993]
- LRAT (A0A384BN88); Ursus maritimus [Mezaki 2018]
- LRAT (O95237); Homo sapiens [Ruiz 1999, Jahng 2003, Xue 2004, Zolfaghari 2004, Nagatsuma 2009, Horchani 2014, Gauthier 2019, Chelstowska 2017, Ajat 2017, Liang 2019]
- LRAT (Q9BGL2); Bos taurus [Uppal 2019]
- Lrat (Q9JI60); Mus musculus [Liu 2008, Golczak 2015, Gauthier 2019, Ajat 2017]
- Lrat (Q9JI60) (Balb-C line, vitamin A sufficient and deficient diet fed); Mus musculus [Zolfaghari 2000]
- Lrat (Q9JI61); Rattus norvegicus [Zolfaghari 2002]
- Lrat (Q9JI61) (vitamin A deficient and sufficient diet fed); Rattus norvegicus [Zolfaghari 2000]

References:
[Saari 1990] Saari, J.C.; Bredberg, D.L. Acyl-CoA:retinol acyltransferase and lecithin:retinol acyltransferase activities of bovine retinal pigment epithelial microsomes (1990), Methods Enzymol., 190, 156-163.
[Saari 1989] Saari, J.C.; Bredberg, D.L. Lecithin:retinol acyltransferase in retinal pigment epithelial microsomes (1989), J. Biol. Chem., 264, 8636-8640.
[MacDonald 1988a] MacDonald, P.N.; Ong, D.E. Evidence for a lecithin-retinol acyltransferase activity in the rat small intestine (1988), J. Biol. Chem., 263, 12478-12482.
[Shi 1993] Shi, Y.Q.; Hubacek, I.; Rando, R.R. Kinetic mechanism of lecithin retinol acyl transferase (1993), Biochemistry, 32, 1257-1263.
[Herr 1992] Herr, F.M.; Ong, D.E. Differential interaction of lecithin-retinol acyltransferase with cellular retinol binding proteins (1992), Biochemistry, 31, 6748-6755.
[MacDonald 1988b] MacDonald, P.N.; Ong, D.E. A lecithin:retinol acyltransferase activity in human and rat liver (1988), Biochem. Biophys. Res. Commun., 156, 157-163.
[Matsuura 1993] Matsuura, T.; Ross, A.C. Regulation of hepatic lecithin:retinol acyltransferase activity by retinoic acid (1993), Arch. Biochem. Biophys., 301, 221-227.
[Saari 1993] Saari, J.C.; Bredberg, D.L.; Farrell, D.F. Retinol esterification in bovine retinal pigment epithelium: reversibility of lecithin:retinol acyltransferase (1993), Biochem. J., 291, 697-700.
[Matsuura 1997] Matsuura, T.; Gad, M.Z.; Harrison, E.H.; Ross, A.C. Lecithin:retinol acyltransferase and retinyl ester hydrolase activities are differentially regulated by retinoids and have distinct distributions between hepatocyte and nonparenchymal cell fractions of rat liver (1997), J. Nutr., 127, 218-224.
[Ruiz 1999] Ruiz, A.; Winston, A.; Lim, Y.H.; Gilbert, B.A.; Rando, R.R.; Bok, D. Molecular and biochemical characterization of lecithin retinol acyltransferase (1999), J. Biol. Chem., 274, 3834-3841.
[Mondal 2000] Mondal, M.S.; Ruiz, A.; Bok, D.; Rando, R.R. Lecithin retinol acyltransferase contains cysteine residues essential for catalysis (2000), Biochemistry, 39, 5215-5220.
[Zolfaghari 2000] Zolfaghari, R.; Ross, A.C. Lecithin:retinol acyltransferase from mouse and rat liver: cDNA cloning and liver-specific regulation by dietary vitamin A and retinoic acid (2000), J. Lipid Res., 41, 2024-2034.
[Ruiz 2000] Ruiz, A.; Bok, D. Molecular characterization of lecithin-retinol acyltransferase (2000), Methods Enzymol., 316, 400-413.
[Mondal 2001] Mondal, M.S.; Ruiz, A.; Hu, J.; Bok, D.; Rando, R.R. Two histidine residues are essential for catalysis by lecithin retinol acyl transferase (2001), FEBS Lett., 489, 14-18.
[Guo 2002] Guo, X.; Knudsen, B.S.; Peehl, D.M.; Ruiz, A.; Bok, D.; Rando, R.R.; Rhim, J.S.; Nanus, D.M.; Gudas, L.J. Retinol metabolism and lecithin:retinol acyltransferase levels are reduced in cultured human prostate cancer cells and tissue specimens (2002), Cancer Res., 62, 1654-1661.
[Jahng 2002] Jahng, W.J.; Cheung, E.; Rando, R.R. Lecithin retinol acyltransferase forms functional homodimers (2002), Biochemistry, 41, 6311-6319.
[Zolfaghari 2002] Zolfaghari, R.; Wang, Y.; Chen, Q.; Sancher, A.; Ross, A.C. Cloning and molecular expression analysis of large and small lecithin:retinol acyltransferase mRNAs in the liver and other tissues of adult rats (2002), Biochem. J., 368, 621-631.
[Rando 2002] Rando, R.R. Membrane-bound lecithin-retinol acyltransferase (2002), Biochem. Biophys. Res. Commun., 292, 1243-1250.
[Jahng 2003] Jahng, W.J.; Xue, L.; Rando, R.R. Lecithin retinol acyltransferase is a founder member of a novel family of enzymes (2003), Biochemistry, 42, 12805-12812.
[Bok 2003] Bok, D.; Ruiz, A.; Yaron, O.; Jahng, W.J.; Ray, A.; Xue, L.; Rando, R.R. Purification and characterization of a transmembrane domain-deleted form of lecithin retinol acyltransferase (2003), Biochemistry, 42, 6090-6098.
[Xue 2004] Xue, L.; Rando, R.R. Roles of cysteine 161 and tyrosine 154 in the lecithin-retinol acyltransferase mechanism (2004), Biochemistry, 43, 6120-6126.
[Hoegberg 2003] Hoegberg, P.; Schmidt, C.K.; Nau, H.; Catharine Ross, A.; Zolfaghari, R.; Fletcher, N.; Trossvik, C.; Nilsson, C.B.; Hakansson, H. 2,3,7,8-Tetrachlorodibenzo-p-dioxin induces lecithin: retinol acyltransferase transcription in the rat kidney (2003), Chem. Biol. Interact., 145, 1-16.
[Zhan 2003] Zhan, H.C.; Gudas, L.J.; Bok, D.; Rando, R.; Nanus, D.M.; Tickoo, S.K. Differential expression of the enzyme that esterifies retinol, lecithin:retinol acyltransferase, in subtypes of human renal cancer and normal kidney (2003), Clin. Cancer Res., 9, 4897-4905.
[Trevino 2005] Trevino, S.G.; Schuschereba, S.T.; Bowman, P.D.; Tsin, A. Lecithin:retinol acyltransferase in ARPE-19 (2005), Exp. Eye Res., 80, 897-900.
[Kaschula 2005] Kaschula, C.H.; Jin, M.H.; Desmond-Smith, N.S.; Travis, G.H. Acyl CoA:retinol acyltransferase (ARAT) activity is present in bovine retinal pigment epithelium (2005), Exp. Eye Res., 82, 111-121.
[Zolfaghari 2004] Zolfaghari, R.; Ross, A.C. Cloning, gene organization and identification of an alternative splicing process in lecithin:retinol acyltransferase cDNA from human liver (2004), Gene, 341, 181-188.
[Batten 2004] Batten, M.L.; Imanishi, Y.; Maeda, T.; Tu, D.C.; Moise, A.R.; Bronson, D.; Possin, D.; Van Gelder, R.N.; Baehr, W.; Palczewski, K. Lecithin-retinol acyltransferase is essential for accumulation of all-trans-retinyl esters in the eye and in the liver (2004), J. Biol. Chem., 279, 10422-10432.
[Muniz 2006] Muniz, A.; Villazana-Espinoza, E.T.; Thackeray, B.; Tsin, A.T. 11-cis-Acyl-CoA:retinol O-acyltransferase activity in the primary culture of chicken Muller cells (2006), Biochemistry, 45, 12265-12273.
[Sheren-Manoff 2006] Sheren-Manoff, M.; Shin, S.J.; Su, D.; Bok, D.; Rando, R.R.; Gudas, L.J. Reduced lecithin:retinol acyltransferase expression in human breast cancer (2006), Int. J. Oncol., 29, 1193-1199.
[Piantedosi 2005] Piantedosi, R.; Ghyselinck, N.; Blaner, W.S.; Vogel, S. Cellular retinol-binding protein type III is needed for retinoid incorporation into milk (2005), J. Biol. Chem., 280, 24286-24292.
[O'Byrne 2005] O'Byrne, S.M.; Wongsiriroj, N.; Libien, J.; Vogel, S.; Goldberg, I.J.; Baehr, W.; Palczewski, K.; Blaner, W.S. Retinoid absorption and storage is impaired in mice lacking lecithin:retinol acyltransferase (LRAT) (2005), J. Biol. Chem., 280, 35647-35657.
[Golczak 2005] Golczak, M.; Imanishi, Y.; Kuksa, V.; Maeda, T.; Kubota, R.; Palczewski, K. Lecithin:retinol acyltransferase is responsible for amidation of retinylamine, a potent inhibitor of the retinoid cycle (2005), J. Biol. Chem., 280, 42263-42273.
[Moise 2007] Moise, A.R.; Golczak, M.; Imanishi, Y.; Palczewski, K. Topology and membrane association of lecithin: retinol acyltransferase (2007), J. Biol. Chem., 282, 2081-2090.
[Jin 2007] Jin, M.; Yuan, Q.; Li, S.; Travis, G.H. Role of LRAT on the retinoid isomerase activity and membrane association of Rpe65 (2007), J. Biol. Chem., 282, 20915-20924.
[Sweeney 2007] Sweeney, M.O.; McGee, T.L.; Berson, E.L.; Dryja, T.P. Low prevalence of lecithin retinol acyltransferase mutations in patients with Leber congenital amaurosis and autosomal recessive retinitis pigmentosa (2007), Mol. Vis., 13, 588-593.
[Liu 2008] Liu, L.; Tang, X.H.; Gudas, L.J. Homeostasis of retinol in lecithin: retinol acyltransferase gene knockout mice fed a high retinol diet (2008), Biochem. Pharmacol., 75, 2316-2324.
[Bussieres 2008] Bussieres, S.; Buffeteau, T.; Desbat, B.; Breton, R.; Salesse, C. Secondary structure of a truncated form of lecithin retinol acyltransferase in solution and evidence for its binding and hydrolytic action in monolayers (2008), Biochim. Biophys. Acta, 1778, 1324-1334.
[Cai 2009] Cai, K.; Gudas, L.J. Retinoic acid receptors and GATA transcription factors activate the transcription of the human lecithin:retinol acyltransferase gene (2009), Int. J. Biochem. Cell Biol., 41, 546-553.
[Kim 2008] Kim, Y.K.; Wassef, L.; Hamberger, L.; Piantedosi, R.; Palczewski, K.; Blaner, W.S.; Quadro, L. Retinyl ester formation by lecithin: retinol acyltransferase is a key regulator of retinoid homeostasis in mouse embryogenesis (2008), J. Biol. Chem., 283, 5611-5621.
[Nagatsuma 2009] Nagatsuma, K.; Hayashi, Y.; Hano, H.; Sagara, H.; Murakami, K.; Saito, M.; Masaki, T.; Lu, T.; Tanaka, M.; Enzan, H.; Aizawa, Y.; Tajiri, H.; Matsuura, T. Lecithin: retinol acyltransferase protein is distributed in both hepatic stellate cells and endothelial cells of normal rodent and human liver (2009), Liver Int., 29, 47-54.
[Tang 2009] Tang, X.H.; Su, D.; Albert, M.; Scognamiglio, T.; Gudas, L.J. Overexpression of lecithin:retinol acyltransferase in the epithelial basal layer makes mice more sensitive to oral cavity carcinogenesis induced by a carcinogen (2009), Cancer Biol. Ther., 8, 1212-1213.
[Amann 2012] Amann, P.M.; Luo, C.; Owen, R.W.; Hofmann, C.; Freudenberger, M.; Schadendorf, D.; Eichmueller, S.B.; Bazhin, A.V. Vitamin A metabolism in benign and malignant melanocytic skin cells: importance of lecithin/retinol acyltransferase and RPE65 (2012), J. Cell. Physiol., 227, 718-728.
[Jiang 2012] Jiang, W.; Napoli, J.L. Reorganization of cellular retinol-binding protein type 1 and lecithin:retinol acyltransferase during retinyl ester biosynthesis (2012), Biochim. Biophys. Acta, 1820, 859-869.
[Ruiz 2010] Ruiz, A.; Bok, D. Focus on molecules: lecithin retinol acyltransferase (2010), Exp. Eye Res., 90, 186-187.
[Bussieres 2011] Bussieres, S.; Cantin, L.; Salesse, C. Lecithin retinol acyltransferase and its S175R mutant have a similar secondary structure content and maximum insertion pressure but different enzyme activities (2011), Exp. Eye Res., 93, 778-781.
[Amengual 2012] Amengual, J.; Golczak, M.; Palczewski, K.; von Lintig, J. Lecithin:retinol acyltransferase is critical for cellular uptake of vitamin A from serum retinol-binding protein (2012), J. Biol. Chem., 287, 24216-24227.
[Bussieres 2012] Bussieres, S.; Cantin, L.; Desbat, B.; Salesse, C. Binding of a truncated form of lecithin:retinol acyltransferase and its N- and C-terminal peptides to lipid monolayers (2012), Langmuir, 28, 3516-3523.
[Kida 2011] Kida, Y.; Xia, Z.; Zheng, S.; Mordwinkin, N.M.; Louie, S.G.; Zheng, S.G.; Feng, M.; Shi, H.; Duan, Z.; Han, Y.P. Interleukin-1 as an injury signal mobilizes retinyl esters in hepatic stellate cells through down regulation of lecithin retinol acyltransferase (2011), PLoS ONE, 6, e26644.
[Horchani 2014] Horchani, H.; Bussières, S.; Cantin, L.; Lhor, M.; Laliberté-Gemme, J.S.; Breton, R.; Salesse C. Enzymatic activity of lecithin:retinol acyltransferase: a thermostable and highly active enzyme with a likely mode of interfacial activation (2014), Biochim. Biophys. Acta, 1844, 1128-1836.
[Hassel 2013] Hassel, J.C.; Amann, P.M.; Schadendorf, D.; Eichmueller, S.B.; Nagler, M.; Bazhin, A.V. Lecithin retinol acyltransferase as a potential prognostic marker for malignant melanoma (2013), Exp. Dermatol., 22, 757-759.
[Golczak 2015] Golczak, M.; Sears, A.E.; Kiser, P.D.; Palczewski, K. LRAT-specific domain facilitates vitamin A metabolism by domain swapping in HRASLS3 (2015), Nat. Chem. Biol., 11, 26-32.
[Prukova 2015] Prukova, D.; Ileninova, Z.; Antosova, B.; Kasparek, P.; Gregor, M.; Sedlacek, R. Transgenic reporter mice with promoter region of murine LRAT specifically marks lens and meiosis spermatocytes (2015), Physiol. Res., 64, 247-254.
[Gauthier 2019] Gauthier, M.E.; Roy, S.; Cantin, L.; Salesse, C. Comparison between the enzymatic activity, structure and substrate binding of mouse and human lecithin retinol acyltransferase (2019), Biochem. Biophys. Res. Commun., 519, 832-837 .
[Chelstowska 2017] Chelstowska, S.; Widjaja-Adhi, M.A.K.; Silvaroli, J.A.; Golczak, M. Impact of LCA-associated E14L LRAT mutation on protein stability and retinoid homeostasis (2017), Biochemistry, 56, 4489-4499 .
[Ajat 2017] Ajat, M.; Molenaar, M.; Brouwers, J.F.H.M.; Vaandrager, A.B.; Houweling, M.; Helms, J.B. Hepatic stellate cells retain the capacity to synthesize retinyl esters and to store neutral lipids in small lipid droplets in the absence of LRAT (2017), Biochim. Biophys. Acta, 1862, 176-187 .
[Liang 2019] Liang, X.; He, Y.; Chen, M.; Ping, Q.; Chen, J. The association of lecithin retinol acyltransferase and the 25(OH)D receptor with pediatric overweight and obesity (2019), Eur. J. Clin. Nutr., 73, 1626-1629 .
[Mezaki 2018] Mezaki, Y.; Nagatsuma, K.; Yokoyama, H.; Park, J.; Nakamura, M.; Masaki, T.; Blomhoff, R.; Senoo, H.; Matsuura, T. Biochemical and histochemical analyses of lecithin retinol acyltransferase from polar bear (Ursus maritimus) livers (2018), Polar Biol., 41, 805-815 .
[Uppal 2019] Uppal, S.; Liu, T.; Poliakov, E.; Gentleman, S.; Redmond, T.M. The dual roles of RPE65 S-palmitoylation in membrane association and visual cycle function (2019), Sci. Rep., 9, 5218 .